Curated chemical-gene interactions, Comparative Toxicogenomics Database
Organism: Mus musculus

The compound results in increased activity of protein:
- Or1a1b (PMID 15598656)

Compound: alpha-methyl-3,4-methylene-dioxyhydrocinnamic aldehyde (MeSH C512486)
